Reaction: H+ + L-Arginine + NADPH + O2 <-> H2O + NADP+ + N-(omega)-Hydroxyarginine (SABIO-RK)
Pathways: Arginine and proline metabolism; Metabolic pathways
KEGG Reaction: R00558